phytol + dodecanoyl-CoA = dodecanoate phytyl ester + CoA
Rhea reaction RHEA:68188

Left side:
- phytol: CHEBI:17327; formula C20H40O, charge 0; SMILES C/C(=C\CO)CCC[C@H](C)CCC[C@H](C)CCCC(C)C
- dodecanoyl-CoA [lauroyl-CoA(4−)]: CHEBI:57375; formula C33H54N7O17P3S, charge -4; SMILES CCCCCCCCCCCC(=O)SCCNC(=O)CCNC(=O)[C@H](O)C(C)(C)COP(=O)([O-])OP(=O)([O-])OC[C@H]1O[C@@H](n2cnc3c(N)ncnc32)[C@H](O)[C@@H]1OP(=O)([O-])[O-]
Right side:
- dodecanoate phytyl ester [laurate phytyl ester]: CHEBI:177027; formula C32H62O2, charge 0; SMILES CCCCCCCCCCCC(=O)OC/C=C(\C)CCC[C@H](C)CCC[C@H](C)CCCC(C)C
- CoA [coenzyme A(4−)]: CHEBI:57287; formula C21H32N7O16P3S, charge -4; SMILES CC(C)(COP(=O)([O-])OP(=O)([O-])OC[C@H]1O[C@@H](n2cnc3c(N)ncnc32)[C@H](O)[C@@H]1OP(=O)([O-])[O-])[C@@H](O)C(=O)NCCC(=O)NCCS
Reaction SMILES (left to right): C/C(=C\CO)CCC[C@H](C)CCC[C@H](C)CCCC(C)C.CCCCCCCCCCCC(=O)SCCNC(=O)CCNC(=O)[C@H](O)C(C)(C)COP(=O)([O-])OP(=O)([O-])OC[C@H]1O[C@@H](N2C=NC3=C2N=CN=C3N)[C@H](O)[C@@H]1OP(=O)([O-])[O-]>>CCCCCCCCCCCC(=O)OC/C=C(\C)CCC[C@H](C)CCC[C@H](C)CCCC(C)C.CC(C)(COP(=O)([O-])OP(=O)([O-])OC[C@H]1O[C@@H](N2C=NC3=C2N=CN=C3N)[C@H](O)[C@@H]1OP(=O)([O-])[O-])[C@@H](O)C(=O)NCCC(=O)NCCS
Status: approved, chemically balanced.
Cross-references: MetaCyc RXN-24166
Specific form of: phytol + a fatty acyl-CoA = a fatty acid phytyl ester + CoA (RHEA:68128)

Enzymes curated in Swiss-Prot (2 proteins, 1 organisms):
- Arabidopsis thaliana (Mouse-ear cress): PES2, Phytyl ester synthase 2, chloroplastic (Q9LW26; physiological direction left-to-right; experimental; PMID:22623494); PES1, Phytyl ester synthase 1, chloroplastic (Q9ZVN2; physiological direction left-to-right; experimental; PMID:22623494)

Literature: PMID:22623494, PMID:16306049
